Target: CD40 ligand

Ligands:
1. dapirolizumab pegol (antibody, binding, selective; pKd 11.1; human; PMID 26335795)
2. dapirolizumab pegol (antibody, binding, selective; pIC50 9.3; human; PMID 26335795)
3. tegoprubart (antibody, binding, selective; human; PMID 37647390)
4. dazodalibep (fusion protein, binding; pIC50 8.9; human; PMID 31019027)